Organism: Bacillus cereus ATCC 14579
Source: RegPrecise 3
Regulator type: Transcription factor
Size: 2 genes in 1 operons
Method: comparative genomics reconstruction; positions are relative to the first gene's start codon

Regulated operons:
- lrgA-lrgB. Site: CTTTTGTATTTC-(9)-TATTTGTAACTG at -116 (score 7.2). Genes: lrgA (BC5439): Antiholin-like protein LrgA; lrgB (BC5438): LrgA-associated membrane protein LrgB.

Regulon: LytT regulon
Biological process: Penicillin resistance
Regulator family: LytTR
Regulator locus tag: BC5440
Regulog: LytT - Bacillales
